Category: EPHB
Organism: Homo sapiens
Source: CellChatDB, pathway

Members (9):
EFNB1, EFNB2, EFNB3, EPHA4, EPHB1, EPHB2, EPHB3, EPHB4, EPHB6